Regulated entity: RANBP2
Type: protein
Organism: Homo sapiens
Identifier: P49792
Protein name: E3 SUMO-protein ligase RanBP2

Curated causal relations that act on it:
- CDK1 (Cyclin-dependent kinase 1) up-regulates the activity of RANBP2 by phosphorylation at Ser2251 (ASPLASSerPVRKNL), Ser2280 (LSPSKSerPAKLN), Thr2153 (LDIPLQThrPHKLVD), Ser2276 (SFKSALSerPSKSPA), Ser2246 (SSSVHASerPLASSP).
  Evidence (PMID 26051540; in vitro): Cdk1 phosphorylates conserved sites within RanBP2 and activates BicD2 binding and early dynein recruitment.
- PRKN (E3 ubiquitin-protein ligase parkin) destabilizes RANBP2 by ubiquitination.
  Evidence (PMID 16332688; Homo sapiens, HEK-293 cell): Our findings suggested that the intracellular levels of RanBP2 and its functional activity may be modulated by Parkin-mediated ubiquitination and proteasomal pathways. Furthermore, Parkin controls the intracellular levels of sumoylated HDAC4, as a result of the ubiquitination and degradation of RanBP2.